MNXR203210: reaction in the MetaNetX namespace

Reaction: 2 oxidized [4Fe-4S]-[ferredoxin] (MNXM1563418) + taurine (MNXM282) + H2O (WATER) = 2 reduced [4Fe-4S]-[ferredoxin] (MNXM1563419) + aminoacetaldehyde (MNXM2212) + sulfite (MNXM726339)
Not balanced or not checked.

The same reaction in each source database:
- Rhea 80635: 2 oxidized [4Fe-4S]-[ferredoxin] + taurine + H2O = aminoacetaldehyde + 2 reduced [4Fe-4S]-[ferredoxin] + sulfite + 3 H(+)
